Reaction: a 5-methyltetrahydrofolate (MNXM1101162) + 3-O-methylgallate (MNXM2329) = syringate (MNXM12975) + a tetrahydrofolate (MNXM13027)
Not balanced or not checked.
Compounds:
- a 5-methyltetrahydrofolate (MNXM1101162; metacycM:5-METHYL-THF-GLU-N), C20H23N7O5*, charge -1, SMILES [*]C(=O)CC[C@H](NC(=O)C1=CC=C(NC[C@H]2CNC3=C(C(=O)NC(N)=N3)N2C)C=C1)C(=O)[O-]
- 3-O-methylgallate (MNXM2329; chebi:19950), C8H7O5, charge -1, SMILES COC1=CC(C(=O)[O-])=CC(O)=C1O
- syringate (MNXM12975; chebi:132111), C9H9O5, charge -1, SMILES COC1=CC(C(=O)[O-])=CC(OC)=C1O
- a tetrahydrofolate (MNXM13027; metacycM:THF-GLU-N), C19H21N7O5*, charge -1, SMILES [*]C(=O)CC[C@H](NC(=O)C1=CC=C(NC[C@H]2CNC3=C(N2)C(=O)NC(N)=N3)C=C1)C(=O)[O-]

The same reaction in each source database:
- MetaCyc: syringate + a tetrahydrofolate => 3-O-methylgallate + a 5-methyltetrahydrofolate

Names: syringae O-demethylase
EC numbers: 2.1.1
Source identifiers: MetaCyc RXN-10890
MetaNetX MNXR116571
